# FMN regulon

Organism: Thermotoga neapolitana DSM 4359
Source: RegPrecise 3
Regulator type: RNA regulatory element
Size: 5 genes in 1 operons
Method: comparative genomics reconstruction; positions are relative to the first gene's start codon

Regulated operons:
Operon ribD-ribE-ribBA-ribH-CTN_0756
  Element: AGAGTGTAGACCATC... at -60 (score 112.3)
  ribD (CTN_0760): Diaminohydroxyphosphoribosylaminopyrimidine deaminase (EC 3.5.4.26) / 5-amino-6-(5-phosphoribosylamino)uracil reductase (EC 1.1.1.193)
  ribE (CTN_0759): Riboflavin synthase alpha chain (EC 2.5.1.9)
  ribBA (CTN_0758): 3,4-dihydroxy-2-butanone 4-phosphate synthase / GTP cyclohydrolase II (EC 3.5.4.25)
  ribH (CTN_0757): 6,7-dimethyl-8-ribityllumazine synthase (EC 2.5.1.9)
  CTN_0756: glycosyl transferase family protein

Biological process: Riboflavin biosynthesis
Effector: Flavin mononucleotide
Regulator family: RF00050
Regulog: FMN - Thermotogales
